Aluminum Chloride (part 2 of 2)
Mus musculus, Comparative Toxicogenomics Database, MeSH D000077410

Effects on cell and tissue processes:
- [Aluminum Chloride results in increased abundance of Aluminum] which results in increased apoptotic process, in Embryo, Mammalian, Telencephalon, Neural Stem Cells (PMID 31363819)
- Aluminum Chloride results in increased apoptotic process, in Granulosa Cells, Cells, Cultured (PMID 34958889)
- Aluminum Chloride results in increased astrocyte activation, in Cerebral Cortex, Astrocytes (PMID 34614429)
- [Aluminum Chloride results in increased astrocyte activation] which results in increased expression of GFAP protein, in Cerebral Cortex, Astrocytes (PMID 34614429)
- astragalin inhibits the reaction [[Galactose co-treated with Aluminum Chloride] results in increased astrocyte activation], in Astrocytes (PMID 35537655)
- astragalin inhibits the reaction [[Galactose co-treated with Aluminum Chloride] results in increased astrocyte activation], in CA1 Region, Hippocampal (PMID 35537655)
- astragalin inhibits the reaction [[Galactose co-treated with Aluminum Chloride] results in increased astrocyte activation], in Dentate Gyrus (PMID 35537655)
- astragalin inhibits the reaction [[Galactose co-treated with Aluminum Chloride] results in increased astrocyte activation], in Prefrontal Cortex (PMID 35537655)
- [Galactose co-treated with Aluminum Chloride] results in increased astrocyte activation, in CA1 Region, Hippocampal (PMID 35537655)
- [Galactose co-treated with Aluminum Chloride] results in increased astrocyte activation, in Dentate Gyrus (PMID 35537655)
- [Galactose co-treated with Aluminum Chloride] results in increased astrocyte activation, in Prefrontal Cortex (PMID 35537655)
- Resveratrol inhibits the reaction [[Aluminum Chloride results in increased astrocyte activation] which results in increased expression of GFAP protein], in Cerebral Cortex, Astrocytes (PMID 34614429)
- Acetylcysteine inhibits the reaction [[Aluminum Chloride results in increased abundance of Aluminum] which results in increased autophagy of mitochondrion], in Femur, Mitochondria (PMID 34547296)
- [Aluminum Chloride results in increased abundance of Aluminum] which results in increased autophagy of mitochondrion, in Femur, Mitochondria (PMID 34547296)
- astragalin inhibits the reaction [[Galactose co-treated with Aluminum Chloride] results in increased beta-galactosidase activity], in Brain (PMID 35537655)
- Estradiol inhibits the reaction [[Galactose co-treated with Aluminum Chloride] results in increased beta-galactosidase activity], in Brain (PMID 35537655)
- [Galactose co-treated with Aluminum Chloride] results in increased beta-galactosidase activity, in Brain (PMID 35537655)
- [Aluminum Chloride results in increased abundance of Aluminum] which results in decreased cell aggregation, in Embryo, Mammalian, Telencephalon, Neural Stem Cells (PMID 31363819)
- [Aluminum Chloride results in increased abundance of Aluminum] which results in decreased cell migration, in Embryo, Mammalian, Telencephalon, Neural Stem Cells (PMID 31363819)
- [Aluminum Chloride results in increased abundance of Aluminum] which affects cell quiescence, in Hippocampus, Neural Stem Cells (PMID 29635646)
- Aluminum Chloride results in decreased cell-substrate adhesion, in Granulosa Cells, Cells, Cultured (PMID 34958889)
- Aluminum Chloride results in decreased cellular metabolic process, in Granulosa Cells, Cells, Cultured (PMID 34958889)
- [Aluminum Chloride results in increased abundance of Aluminum] which results in decreased cellular metabolic process, in Embryo, Mammalian, Telencephalon, Neural Stem Cells, Mitochondria (PMID 31363819)
- Aluminum Chloride results in increased cellular response to DNA damage stimulus, in Liver (PMID 28623112)
- Chlorogenic Acid inhibits the reaction [Aluminum Chloride results in increased cellular response to DNA damage stimulus], in Liver (PMID 28623112)
- Aluminum Chloride results in increased detection of oxidative stress, in Brain (PMID 25940660)
- bisphenol A diglycidyl ether inhibits the reaction [Plant Extracts inhibits the reaction [Aluminum Chloride results in increased detection of oxidative stress]], in Brain (PMID 25940660)
- Plant Extracts inhibits the reaction [Aluminum Chloride results in increased detection of oxidative stress], in Brain (PMID 25940660)
- [[Aluminum Chloride results in increased abundance of Aluminum] which results in increased negative regulation of mitotic cell cycle] which affects G0 to G1 transition, in Embryo, Mammalian, Telencephalon, Neural Stem Cells (PMID 31363819)
- [[Aluminum Chloride results in increased abundance of Aluminum] which results in increased negative regulation of mitotic cell cycle] which results in decreased G2/M transition of mitotic cell cycle, in Embryo, Mammalian, Telencephalon, Neural Stem Cells (PMID 31363819)
- astragalin inhibits the reaction [[Galactose co-treated with Aluminum Chloride] results in increased inflammatory response] (PMID 35537655)
- [Galactose co-treated with Aluminum Chloride] results in increased inflammatory response (PMID 35537655)
- Aluminum Chloride results in increased L-aspartate:2-oxoglutarate aminotransferase activity, in Serum (PMID 28623112)
- Chlorogenic Acid inhibits the reaction [Aluminum Chloride results in increased L-aspartate:2-oxoglutarate aminotransferase activity], in Serum (PMID 28623112)
- astragalin inhibits the reaction [[Galactose co-treated with Aluminum Chloride] results in decreased learning] (PMID 35537655)
- [Galactose co-treated with Aluminum Chloride] results in decreased learning (PMID 35537655)
- Aluminum Chloride results in increased leukocyte migration involved in inflammatory response, in Cerebral Cortex, Macrophages (PMID 34614429)
- [Aluminum Chloride results in increased leukocyte migration involved in inflammatory response] which results in increased macrophage migration, in Cerebral Cortex, Macrophages (PMID 34614429)
- astragalin inhibits the reaction [[Galactose co-treated with Aluminum Chloride] results in increased leukocyte migration involved in inflammatory response], in Liver (PMID 35537655)
- astragalin inhibits the reaction [[Galactose co-treated with Aluminum Chloride] results in increased leukocyte migration involved in inflammatory response], in Intestine, Small (PMID 35537655)
- Estradiol inhibits the reaction [[Galactose co-treated with Aluminum Chloride] results in increased leukocyte migration involved in inflammatory response], in Liver (PMID 35537655)
- Estradiol inhibits the reaction [[Galactose co-treated with Aluminum Chloride] results in increased leukocyte migration involved in inflammatory response], in Intestine, Small (PMID 35537655)
- [Galactose co-treated with Aluminum Chloride] results in increased leukocyte migration involved in inflammatory response, in Liver (PMID 35537655)
- [Galactose co-treated with Aluminum Chloride] results in increased leukocyte migration involved in inflammatory response, in Intestine, Small (PMID 35537655)
- Resveratrol inhibits the reaction [[Aluminum Chloride results in increased leukocyte migration involved in inflammatory response] which results in increased macrophage migration], in Cerebral Cortex, Macrophages (PMID 34614429)
- Acetylcysteine inhibits the reaction [[[Aluminum Chloride results in increased abundance of Aluminum] which affects lipid catabolic process] which results in increased abundance of Malondialdehyde], in Femur (PMID 34547296)
- Aluminum Chloride affects lipid catabolic process, in Hippocampus (PMID 34774662)
- Aluminum Chloride affects lipid catabolic process, in Cerebral Cortex (PMID 34774662)
- [Aluminum Chloride affects lipid catabolic process] which results in increased abundance of Malondialdehyde, in Hippocampus (PMID 34774662)
- [Aluminum Chloride affects lipid catabolic process] which results in increased abundance of Malondialdehyde, in Cerebral Cortex (PMID 34774662)
- [Aluminum Chloride results in increased abundance of Aluminum] which affects lipid catabolic process, in Femur (PMID 34547296)
- [[Aluminum Chloride results in increased abundance of Aluminum] which affects lipid catabolic process] which results in increased abundance of Malondialdehyde, in Femur (PMID 34547296)
- Aluminum Chloride results in increased lipid catabolic process, in Liver (PMID 28623112)
- astragalin inhibits the reaction [[[Galactose co-treated with Aluminum Chloride] affects lipid catabolic process] which results in increased abundance of Malondialdehyde], in Serum (PMID 35537655)
- astragalin inhibits the reaction [[[Galactose co-treated with Aluminum Chloride] affects lipid catabolic process] which results in increased abundance of Malondialdehyde], in Brain (PMID 35537655)
- astragalin inhibits the reaction [[[Galactose co-treated with Aluminum Chloride] affects lipid catabolic process] which results in increased abundance of Malondialdehyde], in Liver (PMID 35537655)
- Chlorogenic Acid inhibits the reaction [Aluminum Chloride results in increased lipid catabolic process], in Liver (PMID 28623112)
- chrysin inhibits the reaction [[Aluminum Chloride affects lipid catabolic process] which results in increased abundance of Malondialdehyde], in Cerebral Cortex (PMID 34774662)
- chrysin inhibits the reaction [[Aluminum Chloride affects lipid catabolic process] which results in increased abundance of Malondialdehyde], in Hippocampus (PMID 34774662)
- Estradiol inhibits the reaction [[[Galactose co-treated with Aluminum Chloride] affects lipid catabolic process] which results in increased abundance of Malondialdehyde], in Serum (PMID 35537655)
- Estradiol inhibits the reaction [[[Galactose co-treated with Aluminum Chloride] affects lipid catabolic process] which results in increased abundance of Malondialdehyde], in Brain (PMID 35537655)
- Estradiol inhibits the reaction [[[Galactose co-treated with Aluminum Chloride] affects lipid catabolic process] which results in increased abundance of Malondialdehyde], in Liver (PMID 35537655)
- [Galactose co-treated with Aluminum Chloride] affects lipid catabolic process, in Serum (PMID 35537655)
- [Galactose co-treated with Aluminum Chloride] affects lipid catabolic process, in Brain (PMID 35537655)
- [Galactose co-treated with Aluminum Chloride] affects lipid catabolic process, in Liver (PMID 35537655)
- [[Galactose co-treated with Aluminum Chloride] affects lipid catabolic process] which results in increased abundance of Malondialdehyde, in Serum (PMID 35537655)
- [[Galactose co-treated with Aluminum Chloride] affects lipid catabolic process] which results in increased abundance of Malondialdehyde, in Brain (PMID 35537655)
- [[Galactose co-treated with Aluminum Chloride] affects lipid catabolic process] which results in increased abundance of Malondialdehyde, in Liver (PMID 35537655)
- Aluminum Chloride affects maintenance of blood-brain barrier, in Blood-Brain Barrier (PMID 34614429)
- [Aluminum Chloride affects maintenance of blood-brain barrier] which results in decreased expression of CLDN1 protein, in Blood-Brain Barrier (PMID 34614429)
- [Aluminum Chloride affects maintenance of blood-brain barrier] which results in decreased expression of OCLN protein, in Blood-Brain Barrier (PMID 34614429)
- [Aluminum Chloride affects maintenance of blood-brain barrier] which results in decreased expression of TJP1 protein, in Blood-Brain Barrier (PMID 34614429)
- Resveratrol inhibits the reaction [[Aluminum Chloride affects maintenance of blood-brain barrier] which results in decreased expression of CLDN1 protein], in Blood-Brain Barrier (PMID 34614429)
- Resveratrol inhibits the reaction [[Aluminum Chloride affects maintenance of blood-brain barrier] which results in decreased expression of OCLN protein], in Blood-Brain Barrier (PMID 34614429)
- Resveratrol inhibits the reaction [[Aluminum Chloride affects maintenance of blood-brain barrier] which results in decreased expression of TJP1 protein], in Blood-Brain Barrier (PMID 34614429)
- Aluminum Chloride affects memory (PMID 34614429, 34774662)
- astragalin inhibits the reaction [[Galactose co-treated with Aluminum Chloride] results in decreased memory] (PMID 35537655)
- chrysin inhibits the reaction [Aluminum Chloride affects memory] (PMID 34774662)
- [Galactose co-treated with Aluminum Chloride] results in decreased memory (PMID 35537655)
- Resveratrol inhibits the reaction [Aluminum Chloride affects memory] (PMID 34614429)
- Aluminum Chloride results in increased microglial cell activation, in Cerebral Cortex, Microglia (PMID 34614429)
- [Aluminum Chloride results in increased microglial cell activation] which results in increased expression of AIF1 protein, in Cerebral Cortex, Microglia (PMID 34614429)
- astragalin inhibits the reaction [[Galactose co-treated with Aluminum Chloride] results in increased microglial cell activation], in Microglia (PMID 35537655)
- astragalin inhibits the reaction [[Galactose co-treated with Aluminum Chloride] results in increased microglial cell activation], in CA1 Region, Hippocampal (PMID 35537655)
- astragalin inhibits the reaction [[Galactose co-treated with Aluminum Chloride] results in increased microglial cell activation], in Dentate Gyrus (PMID 35537655)
- astragalin inhibits the reaction [[Galactose co-treated with Aluminum Chloride] results in increased microglial cell activation], in Prefrontal Cortex (PMID 35537655)
- [Galactose co-treated with Aluminum Chloride] results in increased microglial cell activation, in CA1 Region, Hippocampal (PMID 35537655)
- [Galactose co-treated with Aluminum Chloride] results in increased microglial cell activation, in Dentate Gyrus (PMID 35537655)
- [Galactose co-treated with Aluminum Chloride] results in increased microglial cell activation, in Prefrontal Cortex (PMID 35537655)
- Resveratrol inhibits the reaction [[Aluminum Chloride results in increased microglial cell activation] which results in increased expression of AIF1 protein], in Cerebral Cortex, Microglia (PMID 34614429)
- Acetylcysteine inhibits the reaction [[Aluminum Chloride results in increased abundance of Aluminum] which results in decreased mitochondrion organization], in Femur, Mitochondria (PMID 34547296)
- [Aluminum Chloride results in increased abundance of Aluminum] which results in decreased mitochondrion organization, in Femur, Mitochondria (PMID 34547296)
- Aluminum Chloride results in decreased NAD biosynthetic process, in Osteoblasts, Cell Line (PMID 30292833)
- Nicotinamide Mononucleotide inhibits the reaction [Aluminum Chloride results in decreased NAD biosynthetic process], in Osteoblasts, Cell Line (PMID 30292833)
- Aluminum Chloride results in increased necrotic cell death, in Cerebral Cortex, Neurons (PMID 34774662)
- Aluminum Chloride results in increased necrotic cell death, in Hippocampus, Neurons (PMID 34774662)
- chrysin inhibits the reaction [Aluminum Chloride results in increased necrotic cell death], in Cerebral Cortex, Neurons (PMID 34774662)
- chrysin inhibits the reaction [Aluminum Chloride results in increased necrotic cell death], in Hippocampus, Neurons (PMID 34774662)
- Aluminum Chloride results in increased negative regulation of alkaline phosphatase activity, in Osteoblasts, Cell Line (PMID 30292833)
- Nicotinamide Mononucleotide inhibits the reaction [Aluminum Chloride results in increased negative regulation of alkaline phosphatase activity], in Osteoblasts, Cell Line (PMID 30292833)
- Aluminum Chloride results in increased negative regulation of cell population proliferation, in Osteoblasts, Cell Line (PMID 30292833)
- Nicotinamide Mononucleotide inhibits the reaction [Aluminum Chloride results in increased negative regulation of cell population proliferation], in Osteoblasts, Cell Line (PMID 30292833)
- [Aluminum Chloride results in increased abundance of Aluminum] which results in increased negative regulation of mitotic cell cycle, in Embryo, Mammalian, Telencephalon, Neural Stem Cells (PMID 31363819)
- [Aluminum Chloride results in increased abundance of Aluminum] which results in decreased neurogenesis, in Hippocampus (PMID 29635646)
- [Aluminum Chloride results in increased abundance of Aluminum] which results in decreased neuron projection extension, in Embryo, Mammalian, Telencephalon, Neural Stem Cells (PMID 31363819)
- Aluminum Chloride affects ovarian follicle development, in Ovarian Follicle (PMID 34958889)
- Aluminum Chloride results in increased positive regulation of cell death, in Liver (PMID 36354081)
- Aluminum Chloride results in increased positive regulation of cellular extravasation, in Colon, Leukocytes (PMID 31971835)
- Aluminum Chloride results in increased positive regulation of NLRP3 inflammasome complex assembly, in Osteoblasts, Cell Line (PMID 30292833)
- Nicotinamide Mononucleotide inhibits the reaction [Aluminum Chloride results in increased positive regulation of NLRP3 inflammasome complex assembly], in Osteoblasts, Cell Line (PMID 30292833)
- TXNIP protein promotes the reaction [Aluminum Chloride results in increased positive regulation of NLRP3 inflammasome complex assembly], in Osteoblasts, Cell Line (PMID 30292833)
- Acetylcysteine inhibits the reaction [Aluminum Chloride results in increased positive regulation of reactive oxygen species biosynthetic process], in Liver (PMID 36354081)
- Aluminum Chloride results in increased positive regulation of reactive oxygen species biosynthetic process, in Osteoblasts, Cell Line (PMID 30292833)
- Aluminum Chloride results in increased positive regulation of reactive oxygen species biosynthetic process, in Liver (PMID 36354081)
- Nicotinamide Mononucleotide inhibits the reaction [Aluminum Chloride results in increased positive regulation of reactive oxygen species biosynthetic process], in Osteoblasts, Cell Line (PMID 30292833)
- Acetylcysteine inhibits the reaction [[[Aluminum Chloride results in increased abundance of Aluminum] which results in increased protein lipidation] which results in increased lipidation of MAP1LC3B protein], in Femur (PMID 34547296)
- [[Aluminum Chloride results in increased abundance of Aluminum] which results in increased protein lipidation] which results in increased lipidation of MAP1LC3B protein, in Femur (PMID 34547296)
- Aluminum Chloride results in increased protein oxidation, in Cerebral Cortex (PMID 34774662)
- Aluminum Chloride results in increased protein oxidation, in Hippocampus (PMID 34774662)
- chrysin inhibits the reaction [Aluminum Chloride results in increased protein oxidation], in Hippocampus (PMID 34774662)
- Aluminum Chloride results in increased pyroptosis, in Cerebral Cortex, Neurons (PMID 34614429)
- Aluminum Chloride results in increased pyroptosis, in Microglia, Cell Line (PMID 34614429)
- Resveratrol inhibits the reaction [Aluminum Chloride results in increased pyroptosis], in Cerebral Cortex, Neurons (PMID 34614429)
- Resveratrol inhibits the reaction [Aluminum Chloride results in increased pyroptosis], in Microglia, Cell Line (PMID 34614429)
- Acetylcysteine inhibits the reaction [[[Aluminum Chloride results in increased abundance of Aluminum] which affects reactive oxygen species metabolic process] which results in increased abundance of Reactive Oxygen Species], in Femur (PMID 34547296)
- [Aluminum Chloride results in increased abundance of Aluminum] which affects reactive oxygen species metabolic process, in Femur (PMID 34547296)
- [[Aluminum Chloride results in increased abundance of Aluminum] which affects reactive oxygen species metabolic process] which results in increased abundance of Reactive Oxygen Species, in Femur (PMID 34547296)
- [Aluminum Chloride results in increased abundance of Aluminum] which affects regulation of endoplasmic reticulum stress-induced neuron intrinsic apoptotic signaling pathway, in Hippocampus (PMID 29635646)
- Acetylcysteine inhibits the reaction [[Aluminum Chloride results in increased abundance of Aluminum] which affects regulation of mitochondrial membrane potential], in Femur, Mitochondrial Membranes (PMID 34547296)
- [Aluminum Chloride results in increased abundance of Aluminum] which affects regulation of mitochondrial membrane potential, in Femur, Mitochondrial Membranes (PMID 34547296)
- Acetylcysteine inhibits the reaction [[Aluminum Chloride results in increased abundance of Aluminum] which results in increased release of cytochrome c from mitochondria], in Femur, Mitochondria (PMID 34547296)
- [Aluminum Chloride results in increased abundance of Aluminum] which results in increased release of cytochrome c from mitochondria, in Femur, Mitochondria (PMID 34547296)
- Aluminum Chloride results in increased response to oxidative stress, in Liver (PMID 36354081)
- Aluminum Chloride results in decreased superoxide dismutase activity, in Liver (PMID 28623112)
- Aluminum Chloride results in decreased superoxide dismutase activity, in Hippocampus (PMID 34774662)
- Aluminum Chloride results in increased superoxide dismutase activity, in Cerebral Cortex (PMID 34774662)
- Chlorogenic Acid inhibits the reaction [Aluminum Chloride results in decreased superoxide dismutase activity], in Liver (PMID 28623112)
- chrysin inhibits the reaction [Aluminum Chloride results in decreased superoxide dismutase activity], in Hippocampus (PMID 34774662)
- chrysin inhibits the reaction [Aluminum Chloride results in increased superoxide dismutase activity], in Cerebral Cortex (PMID 34774662)
- Aluminum Chloride affects swimming behavior (PMID 34614429)
- Resveratrol inhibits the reaction [Aluminum Chloride affects swimming behavior] (PMID 34614429)
